Pathway figure: Molecular Mechanism of Arsenic-Induced Neurotoxicity including Neuronal Dysfunctions
Paper: Molecular Mechanism of Arsenic-Induced Neurotoxicity including Neuronal Dysfunctions. Manisha Thakur, et al. Int J Mol Sci. 2021 Sep;22(18):10077. PMC8471829, F1

Caption: Metabolic pathway of inorganic arsenic demonstrating the reduction of arsenate to arsenite with the enzyme arsenate reductase mediated by glutathione (GSH), which further undergoes oxidative methylation through the enzyme arsenite methyltranferase mediated by S-adenosyl methionine, with conversion to MMA and DMA. Finally, all the metabolites are excreted through urine, among which DMA is the major metabolite (60–80%). (As- arsenic, DMA-dimethyl arsenic acid, MMA-monomethyl arsenic acid, GSH-glutathione).
